pathway: Pantothenate and CoA biosynthesis

ModelSEED model template for fungi. Each reaction is followed by the functional roles that bring it into a model.

CO2 + ALCTT <=> 2 Pyruvate + H+ (rxn00003; conditional)
  requires: acetolactate synthase (EC 2.2.1.6)
NADPH + H+ + ALCTT <=> NADP + 2,3-Dihydroxy-isovalerate (rxn02186; conditional)
  requires: Ketol-acid reductoisomerase (EC 1.1.1.86) OR ketol-acid reductoisomerase (EC 1.1.1.86)
2,3-Dihydroxy-isovalerate => H2O + 3-Methyl-2-oxobutanoate (rxn00898; conditional)
  requires: Dihydroxy-acid dehydratase (EC 4.2.1.9)
H2O + 3-Methyl-2-oxobutanoate + 5-10-Methylenetetrahydrofolate <=> Tetrahydrofolate + 2-Dehydropantoate (rxn00912; conditional)
  requires: 3-methyl-2-oxobutanoate hydroxymethyltransferase (EC 2.1.2.11)
NADP + Pantoate <=> NADPH + H+ + 2-Dehydropantoate (rxn01790; conditional)
  requires: Ketol-acid reductoisomerase (EC 1.1.1.86) OR 2-dehydropantoate 2-reductase (EC 1.1.1.169)
H+ + N-Pantothenoylcysteine <=> CO2 + Pantetheine (rxn02129; conditional)
ATP + Pantetheine <=> ADP + H+ + Phosphopantetheine (rxn02128; conditional)
  requires: pantothenate kinase (EC 2.7.1.33) OR pantetheine kinase (EC 2.7.1.34)
ATP + H+ + Phosphopantetheine <=> PPi + Dephospho-CoA (rxn02175; conditional)
  requires: Phosphopantetheine adenylyltransferase, type II eukaryotic (EC 2.7.7.3) OR Phosphopantetheine adenylyltransferase (EC 2.7.7.3)
ATP + Dephospho-CoA => ADP + CoA + H+ (rxn00100; conditional)
  requires: Dephospho-CoA kinase (EC 2.7.1.24) OR Dephospho-CoA kinase archaeal, predicted (EC 2.7.1.24)
ATP + N-Pantothenoylcysteine <=> ADP + H+ + (R)-4'-Phosphopantothenoyl-L-cysteine (rxn03047; conditional)
  requires: pantothenate kinase (EC 2.7.1.33)
H+ + (R)-4'-Phosphopantothenoyl-L-cysteine => CO2 + Phosphopantetheine (rxn02341; conditional)
  requires: Phosphopantothenoylcysteine synthetase (EC 6.3.2.5) AND Phosphopantothenoylcysteine decarboxylase (EC 4.1.1.36)
H2O + ACP => 2 H+ + Phosphopantetheine + apo-ACP (rxn06022; conditional)
  requires: Acyl carrier protein phosphodiesterase (EC 3.1.4.14)
CoA + apo-ACP <=> Adenosine 3-5-bisphosphate + ACP (rxn06023; conditional)
  requires: Holo-[acyl-carrier protein] synthase (EC 2.7.8.7) OR Holo-[acyl-carrier protein] synthase, alternative (EC 2.7.8.7)
NAD + (R)-3,3-Dimethylmalate <=> NADH + CO2 + 3-Methyl-2-oxobutanoate (rxn00900; conditional)
  requires: dimethylmalate dehydrogenase (EC 1.1.1.84)
NAD + Pantoate <=> NADH + H+ + (R)-4-Dehydropantoate (rxn01789; conditional)
  requires: pantoate 4-dehydrogenase (EC 1.1.1.106)
H2O + NAD + (R)-4-Dehydropantoate <=> NADH + 2 H+ + (R)-3,3-Dimethylmalate (rxn02289; conditional)
H2O + PAN <=> beta-Alanine + Pantoate (rxn01792; conditional)
H2O + Pantetheine <=> PAN + Cysteamine (rxn02130; conditional)
ATP + PAN <=> ADP + H+ + 4-phosphopantothenate (rxn12510; conditional)
  requires: Pantothenate kinase type III, CoaX-like (EC 2.7.1.33) OR Pantoate kinase, archaeal (EC 2.7.1.-) OR Pantothenate kinase type II, eukaryotic (EC 2.7.1.33) OR Pantothenate kinase (EC 2.7.1.33) OR pantothenate kinase (EC 2.7.1.33)
CTP + L-Cysteine + 4-phosphopantothenate => PPi + CMP + H+ + (R)-4'-Phosphopantothenoyl-L-cysteine (rxn09177; conditional)
  requires: Phosphopantothenoylcysteine synthetase (EC 6.3.2.5)
H2O + Dephospho-CoA <=> AMP + 2 H+ + Phosphopantetheine (rxn02176; conditional)
ATP + L-Cysteine + 4-phosphopantothenate => PPi + AMP + H+ + (R)-4'-Phosphopantothenoyl-L-cysteine (rxn12512; conditional)
  requires: Phosphopantothenoylcysteine synthetase (EC 6.3.2.5)